Reaction: H+ + NADPH + O2 + 1,1-Dichloroethylene <-> H2O + NADP+ + Chloroacetyl chloride (SABIO-RK)